6-N,N-diethyl-beta,gamma-dibromomethylene-D-ATP
Mus musculus, Comparative Toxicogenomics Database, MeSH C092431

Effects on cell and tissue processes:
- 6-N,N-diethyl-beta,gamma-dibromomethylene-D-ATP affects xenobiotic transport, in Astrocytes, Cells, Cultured (PMID 18942742)
- [6-N,N-diethyl-beta,gamma-dibromomethylene-D-ATP affects xenobiotic transport] which results in increased uptake of YO-PRO 1, in Astrocytes, Cells, Cultured (PMID 18942742)
